UQCRC2
Organism: Homo sapiens

Complexes listed under this subunit:
HT_SC_Cluster80: UQCRB, UQCRC2, UQCRC1, R3HDM1, ARPP21, R3HDM2 [Compleat]
UQCRHL, UQCRQ, UQCR11, MT-CYB, CYC1, UQCRB, UQCRC2, UQCRC1, UQCRFS1, UQCR10 [KEGG-MEDICUS]
mitochondrial respiratory chain complex III: UQCRH, UQCRC2, UQCRC1, UQCRFS1, BCS1L [Compleat; PMID 9878253]
Cytochrome bc1-complex (EC 1.10.2.2), mitochondrial: UQCRHL, UQCRQ, UQCR11, MT-CYB, UQCRH, CYC1, UQCRB, UQCRC2, UQCRC1, UQCRFS1, UQCR10 [Compleat; PMID 16120479]
Cytochrome bc1 complex (Ubiquinol-cytochrome c reductase complex, complex III): UQCRQ, MT-CYB, UQCRH, CYC1, UQCRB, UQCRC2, UQCRC1, UQCRFS1, UQCR10 [Compleat; PMID 10873857]
Mitochondrial respiratory chain complex III: UQCRQ, UQCR11, MT-CYB, UQCRH, CYC1, UQCRB, UQCRC2, UQCRC1, UQCRFS1 x2, UQCR10 [ComplexPortal, KEGG-MEDICUS, PDB, SIGNOR; PMID 16937356, 14755292, 10066163, 28844695; PDB:5XTE, PDB:9cg3, PDB:5xte]